HSC82 (SGD:S000004798)
Organism: Saccharomyces cerevisiae S288C
Type: Gene Ontology causal activity model

Annotated activities:
- HSC82 has ATP hydrolysis activity [PMID 18492664]
- HSC82 acts in box C/D snoRNP assembly [PMID 18268103]
- HSC82 acts in cellular response to heat [PMID 2674684]
- HSC82 acts in proteasome assembly [PMID 12853471]
- HSC82 acts in protein folding [PMID 7791797]
- HSC82 acts in telomere maintenance [PMID 17954556]
- HSC82 has obsolete unfolded protein binding [PMID 9465043]
Other statements:
- HSC82 (located in cytoplasm) [PMID 14562095]
- HSC82 (located in mitochondrion) [PMID 16823961]
- HSC82 (located in plasma membrane) [PMID 16622836]